Reaction: hydrogencarbonate (MNXM1094693) + agmatine (MNXM328) = L-arginine (MNXM739527) + H2O (WATER)
Mass and charge balanced.
Compounds:
- hydrogencarbonate (MNXM1094693; chebi:17544), CHO3, charge -1, SMILES [H]OC(=O)[O-]
- agmatine (MNXM328; chebi:58145), C5H16N4, charge 2, SMILES NC(=[NH2+])NCCCC[NH3+]
- L-arginine (MNXM739527; chebi:32682), C6H15N4O2, charge 1, SMILES NC(=[NH2+])NCCC[C@H]([NH3+])C(=O)[O-]
- H2O (WATER; mnx:WATER), H2O, charge 0, SMILES [H]O[H]

The same reaction in each source database:
- ModelSEED: H2O + L-Arginine = Agmatine + H2CO3

Names: rbs_369

Source identifiers: ModelSEED rxn11113
MetaNetX MNXR136489
